Regulon: Fur regulon
Species: Thermosipho melanesiensis BI429
Database: RegPrecise 3
Biological process: Iron homeostasis
Effector: Iron ion, (Fe2+)
Regulator family: FUR
Regulator locus tag: Tmel_1411
Regulog: Fur - Thermotogales
Regulator type: Transcription factor
Regulation mode: repressor
Size: 2 genes in 1 operons
Method: comparative genomics reconstruction; positions are relative to the first gene's start codon

Regulated operons:
- feoA-feoB. Site: ATTGAGAATGAGTTTCAAT at -36 (score 6.1). Genes: feoA (Tmel_1740): ferrous iron transport protein A; feoB (Tmel_1739): ferrous iron transport protein B.
